Automatic matches of the figure's words to Homo sapiens gene names (unchecked): KEAP1, BAX, MT-CO1
Automatic matches of the figure's words to Mus musculus gene names (unchecked): Keap1, 106821731, Bax

Caption: The schematic diagram is summarizing the actions of the intervention of C. anthelminticum seed oil on Nrf-2/HO-1 and NF-ĸB pathways. Upon exposure to oxidative, inflammatory, and glycemic stress expression levels of Nrf-2 increase and it translocates into the nucleus where it binds ARE to activate the expression of the HO-1 (antioxidant) gene (red arrow). Similarly, NF-ĸB is also translocated from the cytosol to the nucleus, where it activates the transcription of genes that include TNF-α, and IL-1β (red arrow). Following treatment with C. anthelminticum seed oil and its fractions, NF-ĸB activation is downregulated and it is reflected in the decrease in expression levels of Nrf-2/HO-1 to near normal (green arrow). Nrf-2-driven transcription of HO-1 is normalized which attempts to mitigate oxidative stress (green arrow). The perturbations of both NF-ĸB and Nrf-2/HO-1 signaling points to putative cross-talk occurring between the two. However, the mechanism of this process in kidney disease remains unknown
Paper: Antioxidant and anti-inflammatory activities of Centratherum anthelminticum (L.) Kuntze seed oil in diabetic nephropathy via modulation of Nrf-2/HO-1 and NF-κB pathway. Nida Baig, et al. BMC Complement Med Ther. 2022;22:301. PMC9675141, F6
Pathway figure: Antioxidant and anti-inflammatory activities of Centratherum anthelminticum (L.) Kuntze seed oil in diabetic nephropathy via modulation of Nrf-2/HO-1 and NFKB pathway
